RALY: pathway-derived functional interactions
Reactome functional interaction network. Organism: Homo sapiens.

RALY is acted on by [expression control] EP300, FOXA1, TAF1.